Organism: Idiomarina loihiensis (strain ATCC BAA-735 / DSM 15497 / L2-TR)

Member: 4-hydroxybenzoate octaprenyltransferase, gene ubiA (IL0264), UniProt Q5QUP3, EC 2.5.1.39
  all-trans-octaprenyl diphosphate + 4-hydroxybenzoate = 4-hydroxy-3-(all-trans-octaprenyl)benzoate + diphosphate [RHEA:27782]
  Cofactors: Mg(2+)
  Location: Cell inner membrane; Multi-pass membrane protein
  Evidence for the pathway: by sequence model
Member: Probable chorismate pyruvate-lyase, gene ubiC (IL0265), UniProt Q5QUP2, EC 4.1.3.40
  chorismate = 4-hydroxybenzoate + pyruvate [RHEA:16505]
  Location: Cytoplasm
  Function: Removes the pyruvyl group from chorismate, with concomitant aromatization of the ring, to provide 4-hydroxybenzoate (4HB) for the ubiquinone pathway.
  Evidence for the pathway: by sequence model
Member: 3-octaprenyl-4-hydroxybenzoate carboxy-lyase, gene ubiD (IL2360), UniProt Q5QYG1, EC 4.1.1.98
  a 4-hydroxy-3-(all-trans-polyprenyl)benzoate + H(+) = a 2-(all-trans-polyprenyl)phenol + CO2 [RHEA:41680]
  Cofactors: prenylated FMN, Mn(2+)
  Location: Cell membrane; Peripheral membrane protein
  Evidence for the pathway: by sequence model
Member: Ubiquinone/menaquinone biosynthesis C-methyltransferase UbiE, gene ubiE (IL2373), UniProt Q5QYG2, EC 2.1.1.163, 2.1.1.201
  a 2-demethylmenaquinol + S-adenosyl-L-methionine = a menaquinol + S-adenosyl-L-homocysteine + H(+) [RHEA:42640]
  a 2-methoxy-6-(all-trans-polyprenyl)benzene-1,4-diol + S-adenosyl-L-methionine = a 5-methoxy-2-methyl-3-(all-trans-polyprenyl)benzene-1,4-diol + S-adenosyl-L-homocysteine + H(+) [RHEA:28286]
  Function: Methyltransferase required for the conversion of demethylmenaquinol (DMKH2) to menaquinol (MKH2) and the conversion of 2-polyprenyl-6-methoxy-1,4-benzoquinol (DDMQH2) to 2-polyprenyl-3-methyl-6-methoxy-1,4-benzoquinol (DMQH2).
  Evidence for the pathway: by sequence model
Member: Ubiquinone biosynthesis O-methyltransferase, gene ubiG (IL1361), UniProt Q5QZ53, EC 2.1.1.222, 2.1.1.64
  a 3-demethylubiquinol + S-adenosyl-L-methionine = a ubiquinol + S-adenosyl-L-homocysteine + H(+) [RHEA:44380]
  a 3-(all-trans-polyprenyl)benzene-1,2-diol + S-adenosyl-L-methionine = a 2-methoxy-6-(all-trans-polyprenyl)phenol + S-adenosyl-L-homocysteine + H(+) [RHEA:31411]
  Function: O-methyltransferase that catalyzes the 2 O-methylation steps in the ubiquinone biosynthetic pathway.
  Evidence for the pathway: by sequence model

Pathway: ubiquinone biosynthesis (cofactor biosynthesis) in Idiomarina loihiensis (strain ATCC BAA-735 / DSM 15497 / L2-TR).
